10,11-dihydro-10,11-dihydroxy-5H-dibenzazepine-5-carboxamide
Homo sapiens, Comparative Toxicogenomics Database, MeSH C004822

Interactions in context:
- [EPHX1 gene SNP affects the metabolism of carbamazepine epoxide] which affects the chemical synthesis of 10,11-dihydro-10,11-dihydroxy-5H-dibenzazepine-5-carboxamide (PMID 15692831)
- [EPHX1 protein results in increased metabolism of carbamazepine epoxide] which results in increased chemical synthesis of 10,11-dihydro-10,11-dihydroxy-5H-dibenzazepine-5-carboxamide (PMID 15692831)
